Pathway figure: Type I interferon pathway gene network predicted by IPA analysis
Paper: A comparison of transcriptomic patterns measured in the skin of Chinese fine and coarse wool sheep breeds. Lichun Zhang, et al. Sci Rep. 2017;7:14301. PMC5662721, Figure 4
Text mining of the figure suggests these Homo sapiens genes: LBP, HMGCR, SERPINA12, FABP4, POSTN, KITLG, CREB1, CIDEA, RSAD2, NNAT, CEBPZ, TRIP11, SLC4A7, PI3, PRPF4, HTATIP2, ATRX, MB, PTEN, TINAGL1, GLS, PKN2, PRKCI, KRAS

Caption: The type I interferon pathway gene network predicted by IPA analysis. Genes shown in green were more highly expressed in the Super Merino sheep. The pathway contained many interferon induced genes which may serve in an antiviral response, including IFI6, IFI27, ISG15, RSAD2, Mx1, Mx2, and IFITM3. Genes more highly expressed in STH sheep are shown in red.
